Phosphatidylethanolamine biosynthesis in Paraburkholderia phytofirmans (strain DSM 17436 / LMG 22146 / PsJN) (Burkholderia phytofirmans)

Class: Phospholipid metabolism

Sub-pathway: phosphatidylethanolamine from CDP-diacylglycerol
Step 2 of 2: Phosphatidylserine decarboxylase proenzyme, gene psd (Bphyt_1331), UniProt B2T2D2, EC 4.1.1.65
  a 1,2-diacyl-sn-glycero-3-phospho-L-serine + H(+) = a 1,2-diacyl-sn-glycero-3-phosphoethanolamine + CO2 [RHEA:20828]
  Cofactors: pyruvate
  Location: Cell membrane; Peripheral membrane protein
  Function: Catalyzes the formation of phosphatidylethanolamine (PtdEtn) from phosphatidylserine (PtdSer).
  Evidence for the pathway: by sequence model
